Leptin–melanocortin pathway
The Genetic Basis of Obesity and Related Metabolic Diseases in Humans and Companion Animals. Natalie Wallis, et al. Genes (Basel). 2020 Nov;11(11):1378. PMC7699880, Figure 2

The leptin–melanocortin pathway. Simplified schematic of the leptin–melanocortin signalling pathway, which has a critical role in energy homeostasis by acting as a nexus through which information about energy status in the periphery can be relayed to the central nervous system (CNS) and integrated to control food intake and energy expenditure. ARC, arcuate nucleus of the hypothalamus; POMC, proopiomelanocortin; LepR, leptin receptor; PVN, paraventricular nucleus of the hypothalamus; MSH, melanocyte-stimulating hormone (α-MSH, β-MSH, γ-MSH); MC4R, melanocortin-4 receptor; SIM1, single-minded 1.

Text mining of the figure suggests these Homo sapiens genes: ARC, SIM1, LEPR, MC4R
